Reactions of EC class 1.15.1 outside named pathways (BKMS-react)

1. superoxide + reduced rubredoxin + 2 H+ = H2O2 + oxidized rubredoxin
   enzyme: superoxide reductase (EC 1.15.1.2)
   note: natural substrates, generic
   ids: KEGG R05743; MetaCyc 1.15.1.2-RXN; BRENDA BR36770
2. reduced desulforedoxin + superoxide + 2 H+ = desulforedoxin + H2O2
   enzyme: superoxide reductase (EC 1.15.1.2)
   note: natural substrates, generic
   ids: BRENDA BS427522
3. superoxide + reduced acceptor + 2 H+ = H2O2 + oxidized acceptor
   enzyme: superoxide reductase (EC 1.15.1.2)
   note: natural substrates, generic
   ids: BRENDA BS442565